Penfluridol (USAN/INN)
KEGG drug D02630
Also called: Semap (TN)

Properties
  Formula: C28H27ClF5NO
  Exact mass: 523.1701
  Mol weight: 523.96

Efficacy
  Antipsychotic

Targets
  CACNA1-T

Pathways of the targets
  MAPK signaling pathway (hsa04010)
  Calcium signaling pathway (hsa04020)

Class
  Cardiovascular agent
  DG01575  Calcium channel blocker
  DG01573  Calcium channel T type blocker

Classification
  Anatomical Therapeutic Chemical (ATC) classification > N NERVOUS SYSTEM > N05 PSYCHOLEPTICS > N05A ANTIPSYCHOTICS > N05AG Diphenylbutylpiperidine derivatives > N05AG03 Penfluridol
  Drug groups > Cardiovascular agent > DG01575  Calcium channel blocker > DG01573  Calcium channel T type blocker
  Target-based classification of drugs > Ion channels > Voltage-gated ion channels > Calcium channels > CACNA1-T

Comment
  Diphenylbutylpiperidine derivative
  ATC code: N05AG03

Cross-references
  CAS: 26864-56-2
  PubChem: 17396800
  LigandBox: D02630
  NIKKAJI: J9.798E
